MNXR105625: Y+LAT2 Utilized transport

Reaction: L-valine (MNXM199) [side 1] + Na(+) (MNXM27) [side 2] + glycine (MNXM29) [side 2] = L-valine (MNXM199) [side 2] + Na(+) (MNXM27) [side 1] + glycine (MNXM29) [side 1]
Mass and charge balanced. Transport between compartments.
Compounds:
- L-valine (MNXM199; chebi:57762), C5H11NO2, charge 0, SMILES CC(C)[C@H]([NH3+])C(=O)[O-]
- Na(+) (MNXM27; chebi:29101), Na, charge 1, SMILES [Na+]
- glycine (MNXM29; chebi:57305), C2H5NO2, charge 0, SMILES [NH3+]CC(=O)[O-]

The same reaction in each source database:
- BiGG r1683 (Y+LAT2 Utilized transport): Glycine [cytosol] + Sodium [cytosol] + L-Valine [extracellular] = L-Valine [cytosol] + Glycine [extracellular] + Sodium [extracellular]
- VMH r1683: Sodium [extracellular] + Glycine [extracellular] + L-valine [cytosol] => Sodium [cytosol] + Glycine [cytosol] + L-valine [extracellular]
